Text mining of the figure suggests these Homo sapiens genes: CD40, TRAF3, RELB

Caption: CD40 signaling to the alternative NF-κB pathway. CD40 possesses multiple TRAF interaction motifs, and binding of CD40L to CD40 triggers direct binding to multiple TRAF proteins. Noncanonical NF-κB activation requires the NF-κB-inducing kinase (NIK). NIK is constitutively active; thus, the noncanonical pathway is activated through the post-translational regulation of NIK protein levels. In the steady state, NIK is subject to constitutive ubiquitination by TRAF3 and consequent degradation. Upon CD40 ligation, TRAF2 is recruited to the receptor and, in conjunction with cIAP, targets TRAF3 for proteasomal degradation (). CD40 ligation may also promote NIK stabilization through an “allosteric model” in which binding of NIK and binding of CD40 by TRAF proteins are mutually exclusive events (). Thus, upon TRAF binding to CD40, NIK is displaced from the TRAF2:TRAF3 complex. As a result of displacement of NIK and the loss of TRAF3, active NIK accumulates. NIK binds and phosphorylates IKKα, leading to activation of IKKα kinase activity. Phosphorylation of p100 C-terminal serine residues by IKKα results in p100 ubiquitination by the SCFβTRCP complex and proteasomal processing to p52. Activation of the noncanonical pathway has also been well characterized for LTβR, BAFFR, and RANK.
Paper: NF-κB, the first quarter-century: remarkable progress and outstanding questions. Matthew S. Hayden, et al. Genes Dev. 2012 Feb 1;26(3):203-234. PMC3278889, F6
Pathway figure: CD40 signaling to the alternative NFKB pathway
